EC 3.2.1.10: oligo-1,6-glucosidase

Other names: alpha-methylglucosidase; isomaltase; oligosaccharide alpha-1,6-glucosidase; sucrase-isomaltase
Class: Hydrolases (EC 3.-.-.-) > Glycosylases (EC 3.2.-.-) > Glycosidases, i.e. enzymes hydrolyzing O- and S-glycosyl compounds (EC 3.2.1.-)
Reaction catalysed:
- Hydrolysis of (1->6)-alpha-D-glucosidic linkages in some oligosaccharides produced from starch and glycogen by alpha-amylase, and in isomaltose
- isomaltose + H2O = alpha-D-glucose + D-glucose
Rhea reactions: isomaltose + H2O = alpha-D-glucose + D-glucose (RHEA:68864)
Comments:
- This enzyme, like EC 3.2.1.33, can release an alpha-1->6-linked glucose, whereas the shortest chain that can be released by EC 3.2.1.41, EC 3.2.1.142 and EC 3.2.1.68 is maltose.
- It also hydrolyzes isomaltulose (palatinose), isomaltotriose and panose, but has no action on glycogen or phosphorylase limit dextrin.
- The enzyme from intestinal mucosa is a single polypeptide chain that also catalyzes the reaction of EC 3.2.1.48.
- Differs from EC 3.2.1.33 in its preference for short-chain substrates and in its not requiring the 6-glucosylated residue to be at a branch point, i.e. linked at both C-1 and C-4.
Pathways recorded on its proteins:
- Carbohydrate degradation (6)

Swiss-Prot proteins (19 in 13 organisms):
- Bacillus cereus: malL (P21332)
- Bacillus sp. (strain F5): malL (P29093)
- Bacillus subtilis (strain 168): malL (O06994), ycdG (O34364), yugT (O05242)
- Halalkalibacterium halodurans (strain ATCC BAA-125 / DSM 18197 / FERM 7344 / JCM 9153 / C-125) (Bacillus halodurans): malL (Q9K8U9)
- Heyndrickxia coagulans (Weizmannia coagulans): malL (Q45101)
- Homo sapiens (Human): SI (P14410)
- Mus musculus (Mouse): Sis (B5THE3)
- Oryctolagus cuniculus (Rabbit): SI (P07768)
- Parageobacillus thermoglucosidasius (Geobacillus thermoglucosidasius): malL (P29094)
- Rattus norvegicus (Rat): Si (P23739)
- Saccharomyces cerevisiae (strain ATCC 204508 / S288c) (Baker's yeast): IMA2 (Q08295), IMA5 (P40884), IMA3 (P0CW40), IMA1 (P53051), IMA4 (P0CW41)
- Suncus murinus (Asian house shrew) (Musk shrew): SI (O62653)
- Sus scrofa (Pig): SI (P56729)
